Organism: Homo sapiens
Source: CORUM
Purification: anti tag coimmunoprecipitation
Reference: PMID 15537541

Subunits (3):
- CAND1 (cullin associated and neddylation dissociated 1): Cullin-associated NEDD8-dissociated protein 1
- CUL1 (cullin 1): Cullin-1
- RBX1 (ring-box 1): E3 ubiquitin-protein ligase RBX1

Complex: CAND1-CUL1-RBX1 complex
Cand1 forms a tight complex with the Cul1-Roc1 SCF catalytic core, inhibiting the assembly of the multisubunit E3 protein-ubiquitin ligase complex.The crystal structure of the Cand1-Cul1-Roc1 ternary complex reveals the detailed mechanisms of how Cand1 participates in regulating the assembly and disassembly of the SCF ubiquitin ligase complex.
Functions: protein binding; SCF complex assembly; negative regulation of ubiquitin-protein transferase activity
